EC 1.14.14.103: tabersonine 16-hydroxylase

Reaction catalysed:
- (-)-tabersonine + reduced [NADPH--hemoprotein reductase] + O2 = 16-hydroxytabersonine + oxidized [NADPH--hemoprotein reductase] + H2O + H(+)
Other names: CYP71D12; tabersonine-11-hydroxylase
Comments:
- A cytochrome P450 (heme-thiolate) protein from the plant Madagascar periwinkle (Catharanthus roseus).
- Formerly EC 1.14.13.73.
Class: Oxidoreductases (EC 1.-.-.-) > Acting on paired donors, with incorporation or reduction of molecular oxygen. The oxygen incorporated need not be derived from O2 (EC 1.14.-.-) > With reduced flavin or flavoprotein as one donor, and incorporation of one atom of oxygen (EC 1.14.14.-)
Rhea reactions: (-)-tabersonine + reduced [NADPH--hemoprotein reductase] + O2 = 16-hydroxytabersonine + oxidized [NADPH--hemoprotein reductase] + H2O + H(+) (RHEA:14133)
Cofactors recorded on its proteins: heme (2)
Pathways recorded on its proteins:
- Alkaloid biosynthesis; vindoline biosynthesis (1)

Swiss-Prot proteins (2 in 1 organisms):
- Catharanthus roseus (Madagascar periwinkle) (Vinca rosea): CYP71D12 (P98183), CYP71D351 (U5HKE8)
